# PsrA regulon

Organism: Chromobacterium violaceum ATCC 12472
Source: RegPrecise 3
Regulator type: Transcription factor
Regulation mode: repressor
Size: 16 genes in 10 operons
Method: comparative genomics reconstruction; positions are relative to the first gene's start codon

Regulated operons:
- acdH. Site: ATTTAAACAAACGTTTGAAC at -106 (score 5.7). Genes: acdH (CV1785): Probable acyl-CoA dehydrogenase.
- etfB-etfA-acdH2. Site: AACCAAACGCTCGTTTGAAT at -101 (score 5.9). Genes: etfB (CV3818): Electron transfer flavoprotein, beta subunit; etfA (CV3817): Electron transfer flavoprotein, alpha subunit; acdH2 (CV3816): Acyl-CoA dehydrogenase (EC 1.3.99.3).
- fabF. Site: TTCCAAACGCGCGTTTGAAC at -91 (score 5.6). Genes: fabF (CV3412): 3-oxoacyl-[acyl-carrier-protein] synthase, KASII (EC 2.3.1.41).
- fabK. Site: ATTAAAACATTCGTTTGAAA at -78 (score 6). Genes: fabK (CV2194): Enoyl-[acyl-carrier-protein] reductase [FMN] (EC 1.3.1.9).
- fadD. Site: ATTAAAACCATCGTTTGCAT at -18 (score 5.2). Genes: fadD (CV4051): Probable long chain fatty-acid CoA ligase.
- CV3350. Site: ATCCAAACGACCGTTTGAAT at -24 (score 6.1). Genes: CV3350: hypothetical protein.
- fadD. Site: GATCAAACCGCGGTTTGATC at -137 (score 4.7). Genes: fadD (CV1459): Long-chain-fatty-acid--CoA ligase (EC 6.2.1.3).
- acdB-acdA. Site: ATAAAAGCGAGTGTTTGATA at -257 (score 5.1). Genes: acdB (CV2720): Enoyl-CoA hydratase (EC 4.2.1.17) / 3,2-trans-enoyl-CoA isomerase (EC 5.3.3.8) / 3-hydroxyacyl-CoA dehydrogenase (EC 1.1.1.35); acdA (CV2719): 3-ketoacyl-CoA thiolase (EC 2.3.1.16) @ Acetyl-CoA acetyltransferase (EC 2.3.1.9).
- psrA-fadE-CV2722-fadL. Sites: CATTAAACGAACGTTTGGAA at -136 (score 4.8); GTTAAAACGTAAGTTTGAAA at -84 (score 5.6); TTTGAAACGCTTGTTCGAAA at -71 (score 5.3). Genes: psrA (CV2724): Predicted transcriptional regulator for fatty acid degradation PsrA, TetR family; fadE (CV2723): Acyl-CoA dehydrogenase, short-chain specific (EC 1.3.99.2); CV2722: Acyl-CoA hydrolase (EC 3.1.2.20); fadL (CV2721): Long-chain fatty acid transport protein.
- etfD. Site: GTTTAAACGCTTGTTTGATT at -108 (score 5.7). Genes: etfD (CV3916): Electron transfer flavoprotein-ubiquinone oxidoreductase (EC 1.5.5.1).

Biological process: Fatty acid degradation
Effector: Oleate
Regulator family: TetR
Regulator locus tag: CV2724
Regulog: PsrA - Various betaproteobacteria
